LRR1: pathway-derived functional interactions
Reactome functional interaction network. Organism: Homo sapiens.

- LRR1 is acted on by [catalysis] COPS2, COPS3, COPS4, COPS5, COPS6, COPS7A, COPS7B, COPS8, GPS1.
- LRR1 is functionally linked, without direction, to [same complex, shared input] CAND1, CCDC22, COMMD1, NEDD8, UBE2M.
- LRR1 is functionally linked, without direction, to [same complex] CUL2, ELOB, ELOC, RBX1.